Pathway figure: Insulin/insulin growth factor signaling pathway and its activation by reactive oxygen species (ROS)
Paper: Evidence that a mitochondrial death spiral underlies antagonistic pleiotropy. Michael Stern. Aging Cell. 2017 Jun;16(3):435-443. PMC5418193, F1
Automatic matches of the figure's words to Homo sapiens gene names (unchecked): PTEN, TSC1, TSC2

Caption: The insulin/insulin growth factor signaling pathway and its activation by reactive oxygen species (ROS). Insulin or other growth factors bind to and activate the insulin receptor or other receptor tyrosine kinases. This binding leads to PI3K and Akt activation either directly or via Ras. Akt phosphorylates and inhibits the activities of Foxo and the Tor inhibitor Tsc1/Tsc2. Activated Tor impairs autophagy and activates protein synthesis, whereas activated Foxo has the opposite effects. Phosphatases inhibit signaling either by catalyzing receptor dephosphorylation or by antagonizing PI3K activity. Pathway activators are shown in blue, and inhibitors in gray. ROS inhibits pathway inhibitors (red) and activates pathway activators (green).
